SRSF8: innate immunity interactions
Curated in InnateDB. Organism: Homo sapiens.

Phosphorylation of SRSF8 by SRPK2 (phosphorylation reaction; SRPK2 as enzyme, SRSF8 as enzyme target). protein kinase assay, PMID 23602568
Phosphorylation of SRSF8 by SRPK1 (phosphorylation reaction; SRPK1 as enzyme, SRSF8 as enzyme target). protein kinase assay, PMID 23602568
SRSF8 interacts with ELAVL1 (physical association; SRSF8 rna). anti bait coimmunoprecipitation, epithelial cell, cervical cancer cell line, PMID 19322201
SUZ12 interacts with SRSF8 (physical association). anti bait coimmunoprecipitation, epithelial cell, prostate gland, PMID 24457600; affinity chromatography technology, PMID 24457600